Pathway figure: Metabolic and endocrinologic interplay in the peri-ovulatory follicle to support the cumulus-oocyte-complex towards full competence
Paper: Metabolic and endocrinologic interplay in the peri-ovulatory follicle to support the cumulus-oocyte-complex towards full competence. Hilde Aardema, et al. Anim Reprod. 2025 Aug 18;22(3). PMC12419252, F2
Candidate Homo sapiens genes, from OCR of the figure and alias matching: FSHR, FGF10, CD36

Caption: Schematic picture representing the most significant effects of oleic acid and saturated FFA after in vitro granulosa cell exposure on steroidogenesis. Saturated free fatty acids (FFA), including stearic acid (C18:0) increase the expression of gonadotrophin receptors, FSHR and LHR, and aromatase (CYP19) resulting in increased Estradiol-17β (E2) synthesis. In contrast, oleic acid induces a downregulation of FSHR and LHR, and CYP19, which results in a drop of E2 synthesis. Furthermore, oleic acid significantly increases pERK1/2 that appears to be required for an increased synthesis of progesterone (P4) by granulosa cells. When the AMPK block of pERK1/2 is released under the influence of the LH surge, we speculate that pERK1/2 can be activated by the FGF10 – SCD1 – Oleic acid pathway
